OptFlux repository model iIN800: Transport, extracellular (part 2 of 2)
Organism: Saccharomyces cerevisiae S288C
303 reactions and 82 genes.

151. General amino-acid permease GAP1 (GAP1_6)
   H(+) [extracellular] + L-cysteine_C3H7NO2S [extracellular] ⇌ L-cysteine_C3H7NO2S [cytosol]
   Genes: GAP1 [YKR039W]

152. High-affinity glutamine permease (GNP1_2)
   H(+) [extracellular] + L-cysteine_C3H7NO2S [extracellular] ⇌ L-cysteine_C3H7NO2S [cytosol]
   Genes: GNP1 [YDR508C]

153. Leu/Val/Ile amino-acid permease (BAP2_1)
   H(+) [extracellular] + L-cysteine_C3H7NO2S [extracellular] ⇌ L-cysteine_C3H7NO2S [cytosol]
   Genes: BAP2 [YBR068C]

154. Tryptophan permease (TAT2_4)
   H(+) [extracellular] + L-phenylalanine_C9H11NO2 [extracellular] ⇌ L-phenylalanine_C9H11NO2 [cytosol]
   Genes: TAT2 [YOL020W]

155. Valine amino-acid permease (BAP3_5)
   H(+) [extracellular] + L-phenylalanine_C9H11NO2 [extracellular] ⇌ L-phenylalanine_C9H11NO2 [cytosol]
   Genes: BAP3 [YDR046C]

156. General amino acid permease AGP1 (AGP1_9)
   H(+) [extracellular] + L-phenylalanine_C9H11NO2 [extracellular] ⇌ L-phenylalanine_C9H11NO2 [cytosol]
   Genes: AGP1 [YCL025C]

157. General amino-acid permease GAP1 (GAP1_13)
   H(+) [extracellular] + L-phenylalanine_C9H11NO2 [extracellular] ⇌ L-phenylalanine_C9H11NO2 [cytosol]
   Genes: GAP1 [YKR039W]

158. Leu/Val/Ile amino-acid permease (BAP2_5)
   H(+) [extracellular] + L-phenylalanine_C9H11NO2 [extracellular] ⇌ L-phenylalanine_C9H11NO2 [cytosol]
   Genes: BAP2 [YBR068C]

159. Transport of adenosine, extracellular (U185_)
   H(+) [extracellular] + adenosine_C10H13N5O4 [extracellular] → adenosine_C10H13N5O4 [cytosol]

160. Transport of cytidine, extracellular (U186_)
   H(+) [extracellular] + cytidine_C9H13N3O5 [extracellular] → cytidine_C9H13N3O5 [cytosol]

161. Transport of methane, extracellular (U217_)
   methane_CH4 [extracellular] ⇌ methane_CH4 [cytosol]

162. Hexose transporter HXT10 (HXT10_3)
   D-fructose_C6H12O6 [extracellular] → D-fructose_C6H12O6 [cytosol]
   Genes: HXT10 [YFL011W]

163. Hexose transporter HXT10 (HXT10_4)
   alpha-D-mannose_C6H12O6 [extracellular] → alpha-D-mannose_C6H12O6 [cytosol]
   Genes: HXT10 [YFL011W]

164. Low-affinity glucose transporter HXT1 (HXT1_3)
   alpha-D-mannose_C6H12O6 [extracellular] → alpha-D-mannose_C6H12O6 [cytosol]
   Genes: HXT1 [YHR094C]

165. Hexose transporter HXT10 (HXT10_1)
   alpha-D-glucose_C6H12O6 [extracellular] → alpha-D-glucose_C6H12O6 [cytosol]
   Genes: HXT10 [YFL011W]

166. Low-affinity glucose transporter HXT1 (HXT1_2)
   D-fructose_C6H12O6 [extracellular] → D-fructose_C6H12O6 [cytosol]
   Genes: HXT1 [YHR094C]

167. Hexose transporter HXT10 (HXT10_2)
   D-galactose_C6H12O6 [extracellular] → D-galactose_C6H12O6 [cytosol]
   Genes: HXT10 [YFL011W]

168. Low-affinity glucose transporter HXT1 (HXT1_1)
   alpha-D-glucose_C6H12O6 [extracellular] → alpha-D-glucose_C6H12O6 [cytosol]
   Genes: HXT1 [YHR094C]

169. High-affinity hexose transporter HXT6 (HXT6_3)
   alpha-D-mannose_C6H12O6 [extracellular] → alpha-D-mannose_C6H12O6 [cytosol]
   Genes: HXT6 [YDR343C]

170. High-affinity hexose transporter HXT6 (HXT6_2)
   D-fructose_C6H12O6 [extracellular] → D-fructose_C6H12O6 [cytosol]
   Genes: HXT6 [YDR343C]

171. High-affinity hexose transporter HXT6 (HXT6_1)
   alpha-D-glucose_C6H12O6 [extracellular] → alpha-D-glucose_C6H12O6 [cytosol]
   Genes: HXT6 [YDR343C]

172. Transport of acetaldehyde, extracellular (U216_)
   acetaldehyde_C2H4O [extracellular] ⇌ acetaldehyde_C2H4O [cytosol]

173. Transport of deoxyinosine, extracellular (U180_)
   H(+) [extracellular] + deoxyinosine_C10H12N4O4 [extracellular] → deoxyinosine_C10H12N4O4 [cytosol]

174. Transport of dTTP, extracellular (U219_)
   dTTP_C10H17N2O14P3 [extracellular] ⇌ dTTP_C10H17N2O14P3 [cytosol]

175. Transport of deoxyguanosine, extracellular (U181_)
   H(+) [extracellular] + deoxyguanosine_C10H13N5O4 [extracellular] → deoxyguanosine_C10H13N5O4 [cytosol]

176. Transport of adenosine 3',5'-bisphosphate, extracellular (U218_)
   adenosine 3',5'-bisphosphate_C10H15N5O10P2 [extracellular] ⇌ adenosine 3',5'-bisphosphate_C10H15N5O10P2 [cytosol]

177. Transport of deoxyadenosine, extracellular (U182_)
   H(+) [extracellular] + deoxyadenosine_C10H13N5O3 [extracellular] → deoxyadenosine_C10H13N5O3 [cytosol]

178. Galactose transporter (GAL2_1)
   alpha-D-glucose_C6H12O6 [extracellular] → alpha-D-glucose_C6H12O6 [cytosol]
   Genes: GAL2 [YLR081W]

179. Inorganic phosphate transporter (PHO84)
   H(+) [extracellular] + phosphate_H3O4P [extracellular] ⇌ phosphate_H3O4P [cytosol]
   Genes: PHO84 [YML123C]

180. Low-affinity phosphate transporter (PHO91)
   H(+) [extracellular] + phosphate_H3O4P [extracellular] ⇌ phosphate_H3O4P [cytosol]
   Genes: PHO91 [YNR013C]

181. Low-affinity phosphate transporter (PHO90)
   H(+) [extracellular] + phosphate_H3O4P [extracellular] ⇌ phosphate_H3O4P [cytosol]
   Genes: PHO90 [YJL198W]

182. Transport of fatty acids, extracellular (U212_)
   octadecanoyl-9-ene acid [extracellular] → oleic acid_C18H34O2 [cytosol]

183. Transport of glyceraldehyde, extracellular (U215_)
   glycolaldehyde_C2H4O2 [extracellular] ⇌ glycolaldehyde_C2H4O2 [cytosol]

184. ATP drain flux for constant maintanence requirements (U214_)
   ATP_C10H16N5O13P3 → ADP_C10H15N5O10P2 + phosphate_H3O4P  (cytosol)

185. Transport of thymidine, extracellular (U187_)
   H(+) [extracellular] + thymidine_C10H14N2O5 [extracellular] → thymidine_C10H14N2O5 [cytosol]

186. Transport of deoxyadenosine, extracellular (U188_)
   H(+) [extracellular] + deoxyadenosine_C10H13N5O3 [extracellular] → deoxyadenosine_C10H13N5O3 [cytosol]

187. Transport of fatty acids, extracellular (U211_)
   stearic acid_C18H36O2 [extracellular] → stearic acid_C18H36O2 [cytosol]

188. Transport of deoxycytidine, extracellular (U189_)
   H(+) [extracellular] + deoxycytidine_C9H13N3O4 [extracellular] → deoxycytidine_C9H13N3O4 [cytosol]

189. Transport of fatty acids, extracellular (U210_)
   hexadecanoyl-9-ene acid [extracellular] → hexadecanoyl-9-ene acid [cytosol]

190. H(+)/biotin symporter (VHT1)
   H(+) [extracellular] + biotin_C10H16N2O3S [extracellular] ⇌ biotin_C10H16N2O3S [cytosol]
   Genes: VHT1 [YGR065C]

191. General amino acid permease AGP1 (AGP1_11)
   H(+) [extracellular] + L-valine_C5H11NO2 [extracellular] ⇌ L-valine_C5H11NO2 [cytosol]
   Genes: AGP1 [YCL025C]

192. Valine amino-acid permease (BAP3_8)
   H(+) [extracellular] + L-valine_C5H11NO2 [extracellular] ⇌ L-valine_C5H11NO2 [cytosol]
   Genes: BAP3 [YDR046C]

193. Valine/tyrosine/tryptophan amino-acid permease (VAP1_7)
   H(+) [extracellular] + L-valine_C5H11NO2 [extracellular] ⇌ L-valine_C5H11NO2 [cytosol]
   Genes: TAT1 [YBR069C]

194. General amino-acid permease GAP1 (GAP1_17)
   H(+) [extracellular] + L-valine_C5H11NO2 [extracellular] ⇌ L-valine_C5H11NO2 [cytosol]
   Genes: GAP1 [YKR039W]

195. Leu/Val/Ile amino-acid permease (BAP2_8)
   H(+) [extracellular] + L-valine_C5H11NO2 [extracellular] ⇌ L-valine_C5H11NO2 [cytosol]
   Genes: BAP2 [YBR068C]

196. Purine-cytosine permease FCY2 (FCY2_2)
   H(+) [extracellular] + adenine_C5H5N5 [extracellular] → adenine_C5H5N5 [cytosol]
   Genes: FCY2 [YER056C]

197. Purine-cytosine permease FCY2 (FCY2_1)
   H(+) [extracellular] + cytosine_C4H5N3O [extracellular] → cytosine_C4H5N3O [cytosol]
   Genes: FCY2 [YER056C]

198. Probable glucose transporter HXT5 (HXT5_1)
   alpha-D-glucose_C6H12O6 [extracellular] → alpha-D-glucose_C6H12O6 [cytosol]
   Genes: HXT5 [YHR096C]

199. Probable glucose transporter HXT5 (HXT5_2)
   D-fructose_C6H12O6 [extracellular] → D-fructose_C6H12O6 [cytosol]
   Genes: HXT5 [YHR096C]

200. Probable glucose transporter HXT5 (HXT5_3)
   alpha-D-mannose_C6H12O6 [extracellular] → alpha-D-mannose_C6H12O6 [cytosol]
   Genes: HXT5 [YHR096C]

201. Uracil permease (FUR4)
   H(+) [extracellular] + uracil_C4H4N2O2 [extracellular] → uracil_C4H4N2O2 [cytosol]
   Genes: FUR4 [YBR021W]

202. Lysine-specific permease (LYP1)
   H(+) [extracellular] + L-lysine_C6H14N2O2 [extracellular] ⇌ L-lysine_C6H14N2O2 [cytosol]
   Genes: LYP1 [YNL268W]

203. General amino-acid permease GAP1 (GAP1_20)
   H(+) [extracellular] + L-lysine_C6H14N2O2 [extracellular] ⇌ L-lysine_C6H14N2O2 [cytosol]
   Genes: GAP1 [YKR039W]

204. Hexose transporter HXT13 (HXT13_1)
   alpha-D-glucose_C6H12O6 [extracellular] → alpha-D-glucose_C6H12O6 [cytosol]
   Genes: HXT13 [YEL069C]

205. Hexose transporter HXT13 (HXT13_3)
   alpha-D-mannose_C6H12O6 [extracellular] → alpha-D-mannose_C6H12O6 [cytosol]
   Genes: HXT13 [YEL069C]

206. Hexose transporter HXT13 (HXT13_2)
   D-fructose_C6H12O6 [extracellular] → D-fructose_C6H12O6 [cytosol]
   Genes: HXT13 [YEL069C]

207. Vitamin B6 transporter TPN1 (TPN1)
   pyridoxine_C8H11NO3 [extracellular] → pyridoxine_C8H11NO3 [cytosol]
   Genes: TPN1 [YGL186C]

208. Na(+)/H(+) antiporter (NHA1)
   sodium [extracellular] ⇌ H(+) [extracellular] + sodium [cytosol]
   Genes: NHA1 [YLR138W]

209. Vitamin B6 transporter TPN1 (YGL186C_1)
   H(+) [extracellular] + cytosine_C4H5N3O [extracellular] → cytosine_C4H5N3O [cytosol]
   Genes: TPN1 [YGL186C]

210. Vitamin B6 transporter TPN1 (YGL186C_2)
   H(+) [extracellular] + adenine_C5H5N5 [extracellular] → adenine_C5H5N5 [cytosol]
   Genes: TPN1 [YGL186C]

211. Transport of D-xylose, extracellular (U170_)
   D-xylose_C5H10O5 [extracellular] ⇌ D-xylose_C5H10O5 [cytosol]

212. Glycerol uptake/efflux facilitator protein (FPS1)
   glycerol_C3H8O3 [extracellular] ⇌ glycerol_C3H8O3 [cytosol]
   Genes: FPS1 [YLL043W]

213. Transport of riboflavin, extracellular (U229_)
   H(+) [extracellular] + riboflavin_C17H20N4O6 [extracellular] → riboflavin_C17H20N4O6 [cytosol]

214. Pantothenate transporter FEN2 (FEN2)
   (R)-pantothenate_C9H17NO5 [extracellular] + H(+) [extracellular] ⇌ (R)-pantothenate_C9H17NO5 [cytosol]
   Genes: FEN2 [YCR028C]

215. Transport of carbon dioxide, extracellular (U228_)
   CO2_CO2 [extracellular] ⇌ CO2_CO2 [cytosol]

216. Transport of nicotinamide mononucleotide, extracellular (U173_)
   H(+) [extracellular] + nicotinamide mononucleotide_C11H15N2O8P [extracellular] → NMN_C11H15N2O8P [cytosol]

217. Transport of adenosine, extracellular (U174_)
   H(+) [extracellular] + adenosine_C10H13N5O4 [extracellular] → adenosine_C10H13N5O4 [cytosol]

218. Transport of putrescine, extracellular (U171_)
   H(+) [extracellular] + putrescine_C4H12N2 [extracellular] → putrescine_C4H12N2 [cytosol]

219. Hexose transporter HXT14 (HXT14)
   D-galactose_C6H12O6 [extracellular] → D-galactose_C6H12O6 [cytosol]
   Genes: HXT14 [YNL318C]

220. S-adenosylmethionine permease SAM3 (SAM3)
   H(+) [extracellular] + S-adenosyl-L-methionine_C15H22N6O5S [extracellular] → S-adenosyl-L-methionine_C15H22N6O5S [cytosol]
   Genes: SAM3 [YPL274W]

221. Transport of spermidine, extracellular (U172_)
   spermidine_C7H19N3 [extracellular] + H(+) [extracellular] → spermidine_C7H19N3 [cytosol]

222. Hexose transporter HXT9 (HXT9_2)
   D-galactose_C6H12O6 [extracellular] → D-galactose_C6H12O6 [cytosol]
   Genes: HXT9 [YJL219W]

223. Hexose transporter HXT9 (HXT9_1)
   alpha-D-glucose_C6H12O6 [extracellular] → alpha-D-glucose_C6H12O6 [cytosol]
   Genes: HXT9 [YJL219W]

224. Hexose transporter HXT9 (HXT9_4)
   alpha-D-mannose_C6H12O6 [extracellular] → alpha-D-mannose_C6H12O6 [cytosol]
   Genes: HXT9 [YJL219W]

225. Hexose transporter HXT9 (HXT9_3)
   D-fructose_C6H12O6 [extracellular] → D-fructose_C6H12O6 [cytosol]
   Genes: HXT9 [YJL219W]

226. Transport of inosine, extracellular (U177_)
   inosine_C10H12N4O5 [extracellular] + H(+) [extracellular] → inosine_C10H12N4O5 [cytosol]

227. Transport of 7,8-diaminononanoate, extracellular (U223_)
   H(+) [extracellular] + 7,8-diaminononanoate_C9H20N2O2 [extracellular] ⇌ 7,8-diaminononanoate_C9H20N2O2 [cytosol]

228. Transport of xanthosine, extracellular (U178_)
   H(+) [extracellular] + xanthosine_C10H12N4O6 [extracellular] → xanthosine_C10H12N4O6 [cytosol]

229. Transport of 8-amino-7-oxononanoate, extracellular (U222_)
   H(+) [extracellular] + 8-amino-7-oxononanoate_C9H17NO3 [extracellular] ⇌ 8-amino-7-oxononanoate_C9H17NO3 [cytosol]

230. Plasma membrane ATPase proteolipid 2 (PMP2)
   ATP_C10H16N5O13P3 [cytosol] → H(+) [extracellular] + ADP_C10H15N5O10P2 [cytosol] + phosphate_H3O4P [cytosol]
   Genes: PMP2 [YEL017C-A]

231. Plasma membrane ATPase proteolipid 1 (PMP1)
   ATP_C10H16N5O13P3 [cytosol] → H(+) [extracellular] + ADP_C10H15N5O10P2 [cytosol] + phosphate_H3O4P [cytosol]
   Genes: PMP1 [YCR024C-A]

232. Transport of guanosine, extracellular (U175_)
   H(+) [extracellular] + guanosine_C10H13N5O5 [extracellular] → guanosine_C10H13N5O5 [cytosol]

233. Transport of D-glucosamine 6-phosphate, extracellular (U221_)
   D-glucosamine 6-phosphate_C6H14NO8P [extracellular] ⇌ D-glucosamine 6-phosphate_C6H14NO8P [cytosol]

234. 7-keto 8-aminopelargonic acid transporter (BIO5)
   H(+) [extracellular] + biotin_C10H16N2O3S [extracellular] → biotin_C10H16N2O3S [cytosol]
   Genes: BIO5 [YNR056C]

235. Transport of thymine, extracellular (U220_)
   thymine_C5H6N2O2 [extracellular] ⇌ H(+) [extracellular] + thymine_C5H6N2O2 [cytosol]

236. Transport of cytidine, extracellular (U176_)
   H(+) [extracellular] + cytidine_C9H13N3O5 [extracellular] → cytidine_C9H13N3O5 [cytosol]

237. General amino-acid permease GAP1 (GAP1_8)
   H(+) [extracellular] + L-glutamine_C5H10N2O3 [extracellular] ⇌ L-glutamine_C5H10N2O3 [cytosol]
   Genes: GAP1 [YKR039W]

238. Dicarboxylic amino acid permease (DIP5_6)
   H(+) [extracellular] + L-glutamine_C5H10N2O3 [extracellular] ⇌ L-glutamine_C5H10N2O3 [cytosol]
   Genes: DIP5 [YPL265W]

239. High-affinity glutamine permease (GNP1_3)
   H(+) [extracellular] + L-glutamine_C5H10N2O3 [extracellular] ⇌ L-glutamine_C5H10N2O3 [cytosol]
   Genes: GNP1 [YDR508C]

240. General amino acid permease AGP1 (AGP1_4)
   H(+) [extracellular] + L-glutamine_C5H10N2O3 [extracellular] ⇌ L-glutamine_C5H10N2O3 [cytosol]
   Genes: AGP1 [YCL025C]

241. Transport of oxygen, extracellular (U227_)
   oxygen [extracellular] ⇌ oxygen [cytosol]

242. Transport of pimelic acid, extracellular (U226_)
   pimelic acid_C7H12O4 [extracellular] → pimelic acid_C7H12O4 [cytosol]

243. Hexose transporter HXT17 (HXT17_1)
   alpha-D-glucose_C6H12O6 [extracellular] → alpha-D-glucose_C6H12O6 [cytosol]
   Genes: HXT17 [YNR072W]

244. Transport of thymidine, extracellular (U179_)
   H(+) [extracellular] + thymidine_C10H14N2O5 [extracellular] → thymidine_C10H14N2O5 [cytosol]

245. Transport of spermine, extracellular (U225_)
   spermine_C10H26N4 [extracellular] → spermine_C10H26N4 [cytosol]

246. Hexose transporter HXT17 (HXT17_3)
   alpha-D-mannose_C6H12O6 [extracellular] → alpha-D-mannose_C6H12O6 [cytosol]
   Genes: HXT17 [YNR072W]

247. Hexose transporter HXT17 (HXT17_2)
   D-fructose_C6H12O6 [extracellular] → D-fructose_C6H12O6 [cytosol]
   Genes: HXT17 [YNR072W]

248. Transport of oxidized glutathione, extracellular (U224_)
   oxidized glutathione_C20H32N6O12S2 [extracellular] → oxidized glutathione_C20H32N6O12S2 [cytosol]

249. General amino-acid permease GAP1 (GAP1_4)
   H(+) [extracellular] + L-asparagine_C4H8N2O3 [extracellular] ⇌ L-asparagine_C4H8N2O3 [cytosol]
   Genes: GAP1 [YKR039W]

250. Dicarboxylic amino acid permease (DIP5_3)
   H(+) [extracellular] + L-asparagine_C4H8N2O3 [extracellular] ⇌ L-asparagine_C4H8N2O3 [cytosol]
   Genes: DIP5 [YPL265W]

251. High-affinity glutamine permease (GNP1_1)
   H(+) [extracellular] + L-asparagine_C4H8N2O3 [extracellular] ⇌ L-asparagine_C4H8N2O3 [cytosol]
   Genes: GNP1 [YDR508C]

252. General amino acid permease AGP1 (AGP1_3)
   H(+) [extracellular] + L-asparagine_C4H8N2O3 [extracellular] ⇌ L-asparagine_C4H8N2O3 [cytosol]
   Genes: AGP1 [YCL025C]

253. Peptide transporter PTR2 (PTR2_1)
   H(+) [extracellular] + dipeptide_C4H6N2O3R2 [extracellular] → dipeptide_C4H6N2O3R2 [cytosol]
   Genes: PTR2 [YKR093W]

254. Peptide transporter PTR2 (PTR2_2)
   H(+) [extracellular] + oligopeptide [extracellular] → oligopeptide [cytosol]
   Genes: PTR2 [YKR093W]

255. Peptide transporter PTR2 (PTR2_3)
   H(+) [extracellular] + peptide [extracellular] → peptide [cytosol]
   Genes: PTR2 [YKR093W]

256. Transport of fucose, extracellular (U159_)
   H(+) [extracellular] + beta-D-fucose_C6H12O5 [extracellular] ⇌ beta-D-fucose_C6H12O5 [cytosol]

257. Allantoate permease (DAL5)
   allantoate_C4H8N4O4 [extracellular] → allantoate_C4H8N4O4 [cytosol]
   Genes: DAL5 [YJR152W]

258. Allantoin permease (DAL4)
   allantoin_C4H6N4O3 [extracellular] → allantoin_C4H6N4O3 [cytosol]
   Genes: DAL4 [YIR028W]

259. Arginine permease (CAN1_2)
   H(+) [extracellular] + L-ornithine_C5H12N2O2 [extracellular] ⇌ L-ornithine_C5H12N2O2 [cytosol]
   Genes: CAN1 [YEL063C]

260. General amino-acid permease GAP1 (GAP1_21)
   H(+) [extracellular] + L-ornithine_C5H12N2O2 [extracellular] ⇌ L-ornithine_C5H12N2O2 [cytosol]
   Genes: GAP1 [YKR039W]

261. Putative thiamine transporter YOR192C (YOR192C)
   H(+) [extracellular] + thiamin_C12H17N4OS [extracellular] → thiamin_C12H17N4OS [cytosol]
   Genes: THI72 [YOR192C]

262. Ammonium transporter MEP1 (MEP1)
   NH3_H3N [extracellular] ⇌ NH3_H3N [cytosol]
   Genes: MEP1 [YGR121C]

263. Ammonium transporter MEP2 (MEP2)
   NH3_H3N [extracellular] ⇌ NH3_H3N [cytosol]
   Genes: MEP2 [YNL142W]

264. Ammonium transporter MEP3 (MEP3)
   NH3_H3N [extracellular] ⇌ NH3_H3N [cytosol]
   Genes: MEP3 [YPR138C]

265. ATP-dependent permease AUS1 (AUS1_8)
   ergosta-5,7,22,24(28)-tetraen-3beta-ol_C28H42O [extracellular] ⇌ ergosta-5,7,22,24(28)-tetraen-3beta-ol_C28H42O [cytosol]
   Genes: AUS1 [YOR011W]

266. ATP-dependent permease AUS1 (AUS1_1)
   ergosterol_C28H44O [extracellular] ⇌ ergosterol_C28H44O [cytosol]
   Genes: AUS1 [YOR011W]

267. ATP-dependent permease AUS1 (AUS1_3)
   lanosterol_C30H50O [extracellular] ⇌ lanosterol_C30H50O [cytosol]
   Genes: AUS1 [YOR011W]

268. ATP-dependent permease AUS1 (AUS1_2)
   zymosterol_C27H44O [extracellular] ⇌ zymosterol_C27H44O [cytosol]
   Genes: AUS1 [YOR011W]

269. ATP-dependent permease AUS1 (AUS1_5)
   fecosterol_C28H46O [extracellular] ⇌ fecosterol_C28H46O [cytosol]
   Genes: AUS1 [YOR011W]

270. ATP-dependent permease AUS1 (AUS1_4)
   4,4-dimethylzymosterol_C29H48O [extracellular] ⇌ 4,4-dimethylzymosterol_C29H48O [cytosol]
   Genes: AUS1 [YOR011W]

271. ATP-dependent permease AUS1 (AUS1_7)
   5alpha-ergosta-7,22-dien-3beta-ol_C28H46O [extracellular] ⇌ 5alpha-ergosta-7,22-dien-3beta-ol_C28H46O [cytosol]
   Genes: AUS1 [YOR011W]

272. ATP-dependent permease AUS1 (AUS1_6)
   episterol_C28H46O [extracellular] ⇌ episterol_C28H46O [cytosol]
   Genes: AUS1 [YOR011W]

273. Plasma membrane ATPase 2 (PMA2), EC 3.6.3.6
   ATP_C10H16N5O13P3 [cytosol] → H(+) [extracellular] + ADP_C10H15N5O10P2 [cytosol] + phosphate_H3O4P [cytosol]
   Genes: PMA2 [YPL036W]

274. Plasma membrane ATPase 1 (PMA1), EC 3.6.3.6
   ATP_C10H16N5O13P3 [cytosol] → H(+) [extracellular] + ADP_C10H15N5O10P2 [cytosol] + phosphate_H3O4P [cytosol]
   Genes: PMA1 [YGL008C]

275. Low-affinity glucose transporter HXT4 (HXT4_3)
   D-fructose_C6H12O6 [extracellular] → D-fructose_C6H12O6 [cytosol]
   Genes: HXT4 [YHR092C]

276. Low-affinity glucose transporter HXT4 (HXT4_2)
   alpha-D-glucose_C6H12O6 [extracellular] → alpha-D-glucose_C6H12O6 [cytosol]
   Genes: HXT4 [YHR092C]

277. Low-affinity glucose transporter HXT4 (HXT4_4)
   alpha-D-mannose_C6H12O6 [extracellular] → alpha-D-mannose_C6H12O6 [cytosol]
   Genes: HXT4 [YHR092C]

278. Low-affinity glucose transporter HXT4 (HXT4_1)
   alpha-D-glucose_C6H12O6 [extracellular] → alpha-D-glucose_C6H12O6 [cytosol]
   Genes: HXT4 [YHR092C]

279. Uncharacterized sulfate permease (YGR125W)
   sulfate_H2O4S [extracellular] → sulfate_H2O4S [cytosol]
   Genes: VSB1 [YGR125W]

280. Glycerophosphoinositol plasma membrane permease (GIT1_1)
   glycerophosphatidylcholine [extracellular] ⇌ glycerophosphatidylcholine [cytosol]
   Genes: GIT1 [YCR098C]

281. Glycerophosphoinositol plasma membrane permease (GIT1_2)
   glycerophosphatidyl-D-myo-inositol [extracellular] ⇌ glycerophosphatidyl-D-myo-inositol [cytosol]
   Genes: GIT1 [YCR098C]

282. Transport of glucitol, extracellular (U161_)
   L-glucitol_C6H14O6 [extracellular] + H(+) [extracellular] → L-glucitol_C6H14O6 [cytosol]

283. Choline transport protein (HNM1)
   H(+) [extracellular] + choline_C5H14NO [extracellular] → choline_C5H14NO [cytosol]
   Genes: HNM1 [YGL077C]

284. Sulfate permease 2 (SUL2)
   sulfate_H2O4S [extracellular] → sulfate_H2O4S [cytosol]
   Genes: SUL2 [YLR092W]

285. Sulfate permease 1 (SUL1)
   sulfate_H2O4S [extracellular] → sulfate_H2O4S [cytosol]
   Genes: SUL1 [YBR294W]

286. Transport of glucosamine, extracellular (U162_)
   H(+) [extracellular] + glucosamine_C6H13NO5 [extracellular] ⇌ glucosamine_C6H13NO5 [cytosol]

287. Transport of mannitol, extracellular (U163_)
   H(+) [extracellular] + D-mannitol_C6H14O6 [extracellular] → D-mannitol_C6H14O6 [cytosol]

288. Transport of melibiose, extracellular (U164_)
   H(+) [extracellular] + melibiose_C12H22O11 [extracellular] → melibiose_C12H22O11 [cytosol]

289. Transport of N-acetylglucosamine, extracellular (U165_)
   H(+) [extracellular] + N-acetyl-D-glucosamine_C8H15NO6 [extracellular] → N-acetyl-D-glucosamine_C8H15NO6 [cytosol]

290. Uridine permease (FUI1_1)
   H(+) [extracellular] + uridine_C9H12N2O6 [extracellular] → uridine_C9H12N2O6 [cytosol]
   Genes: FUI1 [YBL042C]

291. Uridine permease (FUI1_2)
   H(+) [extracellular] + uridine_C9H12N2O6 [extracellular] → uridine_C9H12N2O6 [cytosol]
   Genes: FUI1 [YBL042C]

292. Uridine permease (FUI1_3)
   H(+) [extracellular] + uridine_C9H12N2O6 [extracellular] → uridine_C9H12N2O6 [cytosol]
   Genes: FUI1 [YBL042C]

293. Transport of rhamnose, extracellular (U166_)
   H(+) [extracellular] + D-rhamnose_C6H12O5 [extracellular] → D-rhamnose_C6H12O5 [cytosol]

294. Hexose transporter HXT8 (HXT8_2)
   D-fructose_C6H12O6 [extracellular] → D-fructose_C6H12O6 [cytosol]
   Genes: HXT8 [YJL214W]

295. Hexose transporter HXT8 (HXT8_3)
   alpha-D-mannose_C6H12O6 [extracellular] → alpha-D-mannose_C6H12O6 [cytosol]
   Genes: HXT8 [YJL214W]

296. Hexose transporter HXT8 (HXT8_1)
   alpha-D-glucose_C6H12O6 [extracellular] → alpha-D-glucose_C6H12O6 [cytosol]
   Genes: HXT8 [YJL214W]

297. Transport of ribose, extracellular (U167_)
   H(+) [extracellular] + D-ribose_C5H10O5 [extracellular] → D-ribose_C5H10O5 [cytosol]

298. Transport of trehalose, extracellular (U168_)
   H(+) [extracellular] + alpha,alpha-trehalose_C12H22O11 [extracellular] → alpha,alpha-trehalose_C12H22O11 [cytosol]

299. Hexose transporter HXT16 (HXT16_1)
   alpha-D-glucose_C6H12O6 [extracellular] → alpha-D-glucose_C6H12O6 [cytosol]
   Genes: HXT16 [YJR158W]

300. Hexose transporter HXT16 (HXT16_2)
   D-fructose_C6H12O6 [extracellular] → D-fructose_C6H12O6 [cytosol]
   Genes: HXT16 [YJR158W]

301. Hexose transporter HXT16 (HXT16_3)
   alpha-D-mannose_C6H12O6 [extracellular] → alpha-D-mannose_C6H12O6 [cytosol]
   Genes: HXT16 [YJR158W]

302. Purine-cytosine permease FCY21 (FCY21_2)
   H(+) [extracellular] + adenine_C5H5N5 [extracellular] → adenine_C5H5N5 [cytosol]
   Genes: FCY21 [YER060W]

303. Purine-cytosine permease FCY21 (FCY21_1)
   H(+) [extracellular] + cytosine_C4H5N3O [extracellular] → cytosine_C4H5N3O [cytosol]
   Genes: FCY21 [YER060W]